Relations of Homo sapiens CDC42 in Comparative Toxicogenomics Database, through Pathway Commons
Gene-to-gene relations here were derived automatically, often by joining two papers through a shared chemical. They need not mean that one gene acts on the other.

CDC42 controls expression of ICAM1 [PMID 22166487]; VHL [PMID 22279137].
CDC42 has its expression controlled by FGF2 [PMID 37664457].
CDC42 has its state changed by AQP7 [PMID 11972053, 32406909]; AQP9 [PMID 11972053, 19341753, 32406909]; AS3MT [PMID 28537708, 32406909]; CTSL [PMID 23968587, 32406909]; GSTO1 [PMID 16930657, 32406909]; PNP [PMID 12928150, 19248796, 32406909]; SLCO1B1 [PMID 16479312, 32406909].
CDC42 is affected by (+)-catechin [PMID 24763279]; (-)-epigallocatechin 3-gallate [PMID 31195006]; 2,4-dibromophenyl 2,4,6-tribromophenyl ether [PMID 31675489]; 2-amino-14,16-dimethyloctadecan-3-ol [PMID 32044396]; Arsenic [PMID 18414638, 25304211]; Arsenic Trioxide [PMID 20458559]; Bisphenol B [PMID 34186270]; CGP 52608 [PMID 28238834]; Delta(9)-tetrahydrocannabinol [PMID 18454173]; N-methyl-4-phenylpyridinium [PMID 24810058]; NSC 23766 [PMID 22166487]; Resveratrol [PMID 15217905]; Risedronic acid [PMID 16734383]; acetylsalicylic acid [PMID 14976132]; aflatoxin B1 [PMID 27153756, 30157460]; all-trans-retinoic acid [PMID 23724009, 33167477]; arsenite(3-) [PMID 32406909]; atorvastatin [PMID 34696514]; atrazine [PMID 22378314]; bazedoxifene [PMID 19914376]; benzene [PMID 33064461]; benzo[a]pyrene [PMID 27901495, 30157460]; benzo[a]pyrene diol epoxide I [PMID 20018196, 30011042]; bisphenol A [PMID 37567409]; bisphenol F [PMID 34186270].
CDC42 is affected by bortezomib [PMID 20977926]; cadmium dichloride [PMID 25863597, 33129824]; cisplatin [PMID 21858171, 25450742, 27514524, 30871063]; copper(II) oxide [PMID 25470785]; disodium selenite [PMID 18175754]; diuron [PMID 35967413]; formaldehyde [PMID 23649840]; gallic acid [PMID 23153558]; gold molecular entity [PMID 34973136]; hydralazine [PMID 17183730]; ivermectin [PMID 32959892]; lead(0) [PMID 19921347, 28903495]; lovastatin [PMID 18766339]; metformin [PMID 32589349]; methyl methanesulfonate [PMID 23649840]; niclosamide [PMID 29251334]; palmatine; paracetamol [PMID 26690555]; pioglitazone [PMID 32589349]; piroxicam [PMID 21858171]; poly(I:C) [PMID 34696514]; polyphenol [PMID 22279137]; quercetin [PMID 27514524]; rotenone [PMID 33512557]; scoparone [PMID 37449671].
CDC42 is affected by tert-butyl hydroperoxide [PMID 15336504]; titanium dioxide [PMID 34973136]; toosendanin [PMID 23111283]; tremolite asbestos [PMID 22578742]; valproic acid [PMID 17183730, 23179753]; zinc oxide [PMID 22166487]; zoledronic acid [PMID 28871336].
CDC42 is in a complex with G3BP1; RAC1; RORA.